Organism: Escherichia coli (strain K12)

Sub-pathway: urate from hypoxanthine
Step 1 of 2: Putative xanthine dehydrogenase molybdenum-binding subunit XdhA, gene xdhA (b2866), UniProt Q46799, EC 1.17.1.4
  xanthine + NAD(+) + H2O = urate + NADH + H(+) [RHEA:16669]
  hypoxanthine + NAD(+) + H2O = xanthine + NADH + H(+) [RHEA:24670]
  Cofactors: Mo-molybdopterin
  Function: Presumed to be a dehydrogenase, but possibly an oxidase. Participates in limited purine salvage (requires aspartate) but does not support aerobic growth on purines as the sole carbon source (purine catabolism). Deletion results in increased adenine sensitivity, suggesting that this protein contributes to the conversion of adenine to guanine nucleotides during purine salvage.
Step 1 of 2: Putative xanthine dehydrogenase FAD-binding subunit XdhB, gene xdhB (b2867), UniProt Q46800, EC 1.17.1.4
  xanthine + NAD(+) + H2O = urate + NADH + H(+) [RHEA:16669]
  hypoxanthine + NAD(+) + H2O = xanthine + NADH + H(+) [RHEA:24670]
  Cofactors: FAD
  Function: Presumed to be a dehydrogenase, but possibly an oxidase. Participates in limited purine salvage (requires aspartate) but does not support aerobic growth on purines as the sole carbon source (purine catabolism).
Step 1 of 2: Putative xanthine dehydrogenase iron-sulfur-binding subunit XdhC, gene xdhC (b2868), UniProt Q46801
  Cofactors: [2Fe-2S] cluster
  Function: Iron-sulfur subunit of the xanthine dehydrogenase complex.
Step 2 of 2: Putative xanthine dehydrogenase molybdenum-binding subunit XdhA, gene xdhA (b2866), UniProt Q46799, EC 1.17.1.4
  xanthine + NAD(+) + H2O = urate + NADH + H(+) [RHEA:16669]
  hypoxanthine + NAD(+) + H2O = xanthine + NADH + H(+) [RHEA:24670]
  Cofactors: Mo-molybdopterin
  Function: Presumed to be a dehydrogenase, but possibly an oxidase. Participates in limited purine salvage (requires aspartate) but does not support aerobic growth on purines as the sole carbon source (purine catabolism). Deletion results in increased adenine sensitivity, suggesting that this protein contributes to the conversion of adenine to guanine nucleotides during purine salvage.
Step 2 of 2: Putative xanthine dehydrogenase FAD-binding subunit XdhB, gene xdhB (b2867), UniProt Q46800, EC 1.17.1.4
  xanthine + NAD(+) + H2O = urate + NADH + H(+) [RHEA:16669]
  hypoxanthine + NAD(+) + H2O = xanthine + NADH + H(+) [RHEA:24670]
  Cofactors: FAD

Pathway: hypoxanthine degradation (purine metabolism) in Escherichia coli (strain K12).
